Summary of metabolic pathways leading to terpenoid-associated volatile synthesis
Proteomic and metabolomic analyses provide insight into production of volatile and non-volatile flavor components in mandarin hybrid fruit. Qibin Yu, et al. BMC Plant Biol. 2015;15:76. PMC4356138, F4

Summary of metabolic pathways leading to terpenoid-associated volatile synthesis. The differently expressed KEGG enzymes between Temple and Murcott mandarin hybrid fruit are in red boxes. The second metabolites are presented in yellow boxes. Pathway names are presented in the blue box. In most cases, arrows indicate multiple enzyme reactions. Abbreviations: MEP, 2-C-methyl-D-erythritol 4-phosphate; MVA, mevalonate; IPP, isopentenyl diphosphate; DMAPP, dimethyl-allyl diphosphate; GPP, geranyl diphosphate; FPP, farnesyl diphosphate; GGPP, geranylgeranyl diphosphate; Cstps1,valencene synthase.

Candidate Homo sapiens genes, from OCR of the figure and alias matching: INPP5E
